Enzyme: ectoine hydrolase
EC 3.5.4.44
Class: Hydrolases > Acting on carbon-nitrogen bonds, other than peptide bonds > In cyclic amidines
Systematic name: ectoine aminohydrolase
Also called: doeA (gene name)

Reaction:
- ectoine + H2O = (2S)-2-acetamido-4-aminobutanoate

Reactions in KEGG:
- 5-Hydroxyectoine + H2O <=> (2S,3S)-2-Acetamido-3-hydroxy-4-aminobutyrate (R13638)
- Ectoine + H2O <=> N(alpha)-Acetyl-L-2,4-diaminobutyrate (R09800)

Substrates:
- ectoine; H2O

Products:
- (2S)-2-acetamido-4-aminobutanoate

Pathways:
- Glycine, serine and threonine metabolism (map00260)
- Metabolic pathways (map01100)
- Microbial metabolism in diverse environments (map01120)

Comment:
- The enzyme, found in some halophilic bacteria, is involved in the degradation of the compatible solute ectoine. The enzyme, which belongs to peptidase family M24, only acts in the direction of ectoine hydrolysis. It also produces smaller amounts of (2S)-4-acetamido-2-aminobutanoate, which is recycled back to ectoine by EC 4.2.1.108, ectoine synthase.

Orthologs:
- ectoine hydrolase (doeA, K15783)

History:
- EC 3.5.4.44 created 2017

References:
- Schwibbert K et al. A blueprint of ectoine metabolism from the genome of the industrial producer Halomonas elongata DSM 2581 T. Environ Microbiol 13:1973-94 (2011) PMID:20849449
